Reaction: Miconazole + CYP124 <-> Enzyme-ligand complex (SABIO-RK)

Mycobacterium tuberculosis: methyl-branched lipid omega-hydroxylase (EC 1.14.15.14), cyp124 (P9WPP3). Source: Biochemical and structural characterization of CYP124: a methyl-branched lipid omega-hydroxylase from Mycobacterium tuberculosis (PMID 19933331).
  - Miconazole + CYP124 => Enzyme-ligand complex